DYRK2
Type: protein
Organism: Homo sapiens
Identifier: Q92630
Protein name: Dual specificity tyrosine-phosphorylation-regulated kinase 2

Targets:
DYRK2 up-regulates the activity of EDVP (complex) by binding. PMID 19287380
DYRK2 up-regulates the activity of DPYSL3 by phosphorylation at Ser518, Thr514, Thr509. PMID 16611631
DYRK2 up-regulates the activity of HSF1 by phosphorylation at Ser320, Ser326. PMID 33268814
DYRK2 up-regulates SIAH2 by phosphorylation at Ser28, Thr119, Ser68, Ser16, Thr26. PMID 22878263
DYRK2 up-regulates the activity of TP53 by phosphorylation at Ser46. PMID 19965871
DYRK2 up-regulates TP53 by phosphorylation at Ser46. PMID 17349958
DYRK2 destabilizes CDC25A by phosphorylation at Ser321, Ser156, Ser107, Ser320, Ser88, Ser185, Ser18. PMID 34363019
DYRK2 down-regulates the quantity of CDC25A by phosphorylation at Ser283. PMID 34363019
DYRK2 destabilizes GLI2 by phosphorylation. PMID 18455992
DYRK2 down-regulates JUN by phosphorylation at Ser243. PMID 22307329
DYRK2 destabilizes KATNA1 by phosphorylation at Ser42, Ser109, Thr133. PMID 19287380
DYRK2 destabilizes NOTCH1 by phosphorylation. PMID 31605148
DYRK2 destabilizes PSMC4 by phosphorylation at Thr25. PMID 26655835
DYRK2 down-regulates the activity of SNAI1 by phosphorylation at Ser104. PMID 25603354
DYRK2 destabilizes TBK1 by phosphorylation at Ser527. PMID 26407194
DYRK2 down-regulates the activity of TERT by phosphorylation. PMID 23362280
DYRK2 acts, with unknown effect, on CARHSP1 by phosphorylation at Ser30, Ser41, Ser32. PMID 15910284, PMID 21177848